# CSNK1D
Organism: Homo sapiens
Identifier: P48730
Protein name: Casein kinase I isoform delta

Regulation collected from pathway and interaction resources:
AXIN1 (Axin-1) activates CSNK1D [SIGNOR, SignaLink3; PMID 12000790, 11818547, 23331499]
FAM83H (Scaffolding CK1 anchoring protein H) activates CSNK1D [HINT, SIGNOR; PMID 29789297, 32707033, 33961781]
FAM83B (Scaffolding CK1 anchoring protein B) activates CSNK1D [HINT, SIGNOR; PMID 29789297, 32707033]
APC+AXIN1+GSK3B complex activates CSNK1D [SIGNOR; PMID 12000790]
ATM (Serine-protein kinase ATM) activates CSNK1D [SIGNOR; PMID 22976441]
FAM83A (Scaffolding CK1 anchoring protein A) activates CSNK1D [SIGNOR; PMID 29789297]
FAM83E (Scaffolding CK1 anchoring protein E) activates CSNK1D [SIGNOR; PMID 29789297]
PRKCA (Protein kinase C alpha type) activates CSNK1D [PhosphoSite, SIGNOR; PMID 31096047]
Signalling regulators without a cited paper, each acts on CSNK1D: AKT1, CLK2 [iPTMnet]; PRKACA [Wang, iPTMnet]
Signalling regulators without a cited paper, each activates CSNK1D: PLK1 [Wang]
AR (Androgen receptor) regulates transcription of CSNK1D [HTRIdb; PMID 20610535]
ZNF263 (Zinc finger protein 263) regulates transcription of CSNK1D [PAZAR, ReMap, DoRothEA confidence B; PMID 19887448]
Small molecules without a cited paper, each acts on CSNK1D: 123631 [CancerDrugsDB]
Phosphorylation at Ser53 by PRKCA [PhosphoSite, SIGNOR; PMID 31096047]
Phosphorylation at Thr161 by PRKCA [PhosphoSite]
Phosphorylation at Thr174 by PRKCA [PhosphoSite]
Phosphorylation at Thr176 by PRKCA [PhosphoSite, SIGNOR; PMID 31096047]
Phosphorylation at Ser181 by PRKCA [PhosphoSite, SIGNOR; PMID 31096047]
Phosphorylation at Ser191 by PRKCA [PhosphoSite]
Phosphorylation at Ser298 by PRKCA [PhosphoSite]
Binding partners, no direction known: APP [HINT, InnateDB; PMID 21244100, 21832049]; DACT1 [SPIKE; PMID 21718540]; DACT2 [SPIKE; PMID 21718540]; DACT3 [SPIKE; PMID 21718540]; GAPVD1 [HINT, IntAct; PMID 32707033, 33961781, 35271311]; MCC [HINT, IntAct, SPIKE; PMID 17353931, 32707033, 33961781, 17145710]; PCM1 [HINT, Wang; PMID 26638075, 32707033]; ZNF618 [HINT, HuRI, IntAct; PMID 33961781, 32296183]

Intercellular roles and location: intracellular, plasma membrane, receptor
SIGNOR pathways: Circadian clock; YAP/TAZ regulation
NetPath pathways: Thymic stromal lymphopoietin (TSLP); Wnt
SignaLink pathways: Hippo; WNT